Pathway figure: Cholesterol Metabolic Reprogramming in Cancer and Its Pharmacological Modulation as Therapeutic Strategy
Paper: Cholesterol Metabolic Reprogramming in Cancer and Its Pharmacological Modulation as Therapeutic Strategy. Isabella Giacomini, et al. Front Oncol. 2021;11:682911. PMC8181394, F3
Text mining of the figure suggests these Homo sapiens genes: LDLR, SQLE, HMGCR, CA1, PPAN
Text mining of the figure suggests these Mus musculus genes: Ldlr, Sqle, Hmgcr, Ppan

Caption: (A) Cholesterol metabolism. De novo cholesterol biosynthesis mainly relies on the activity of four key enzymes. HMGCR catalyzes the formation of mevalonate. Mevalonate is essential for farnesyl pyrophosphate biosynthesis, which is in turn exploited by SQS for squalene production. SQL converts squalene into its epoxydic form, which is eventually cyclized to lanosterol by OSC. Lastly, lanosterol is converted to cholesterol. HDL particles collect extrahepatic cholesterol and allow its cellular uptake by interacting with SR-B1. Alternatively, LDL-associated cholesterol can be captured and internalized in coated endocytic vesicles in a LDLR-mediated fashion. Intracellular cholesterol excess is converted into cholesteryl esters by ACAT1 and stored into lipid droplets. Cellular cholesterol efflux is mainly controlled by ABCA1 and ABCG1, two regulatory proteins belonging to the ATP-binding cassette transporter superfamily. Cellular cholesterol homeostasis is maintained by sterol-sensitive systems, such as SREBP2 and LXR. SREBP2-mediated adaptative response promotes cholesterol biosynthesis and uptake. Conversely, LXR promotes cholesterol excretion while impairing its uptake and production. PPARα activation promotes LXR-mediated ABCA1 expression and blocks cholesterol biosynthesis by inhibiting SREBP2. (B) Pharmacological targeting of de novo cholesterol biosynthesis pathway. Statins target and inhibit the activity of the rate-limiting enzyme HMGCR. Ro 48-8071 and Zaragozic acid act downstream of the mevalonate pathway, by inhibiting the activity of SQS and OSC, respectively. (C) Pharmacological targeting of cholesterol efflux and storage. The PPARα agonist Fenofibrate promotes PPARα-RXR interaction, thereby activating the PPARα signaling cascade. Both synthetic (CP-113818, Avasimibe, Avasimin) and natural (Bitter melon extract) inhibitors of ACAT-1 block cholesterol esterification and intracellular overload. (D) Pharmacological targeting of cholesterol homeostasis. LXR agonists, such as GW3965, T0901317, 22(R)-hydroxycholesterol and LXR623, can activate LXR signaling cascade, leading to increased cholesterol efflux and reduced cholesterol uptake. HMGCR, 3-hydroxy-3-methylglutaryl-CoA reductase; SQS, Squalene synthase; SQLE, Squalene epoxidase; OSC, 2,3-oxidosqualene cyclase; SR B1, scavenger receptor type B class 1; LDLR, LDL receptor; ACAT1, Acetyl-CoA Acetyltransferase 1. PPAR- α, peroxisome proliferator-activated receptor; LXR, liver X receptor; SREBP-2, sterol regulatory element-binding protein 2; ABCA1, ATP Binding Cassette Subfamily A Member 1; ABCG1, ATP Binding Cassette Subfamily G Member 1; HDL, High-density Lipoprotein; LDL, Low-density Lipoprotein.
